Compound: Stemod-13(17)-ene
KEGG compound C18224

Properties
- Formula: C20H32
- Exact mass: 272.2504
- Mol weight: 272.47

Reactions
- 9alpha-Copalyl diphosphate <=> Stemod-13(17)-ene + Diphosphate (R09116, EC 4.2.3.34)
- Stemod-13(17)-ene + 3 Oxygen + 3 [Reduced NADPH---hemoprotein reductase] <=> syn-Stemoden-19-oate + 3 [Oxidized NADPH---hemoprotein reductase] + 4 H2O (R09921, EC 1.14.14.111, 1.14.13.144)

Pathways
- Diterpenoid biosynthesis (map00904)
- Biosynthesis of secondary metabolites (map01110)

Classification
- Lipids > PR  Prenol lipids > PR01 Isoprenoids > PR0104 C20 isoprenoids (diterpenes) > PR010403 Labdane and halimane diterpenoids
- Secondary metabolites in pathway maps [br08011.html] > Biosynthetic pathways and modules of secondary metabolites

Cross-references
- PubChem: 103061406
- ChEBI: 50068
- LIPIDMAPS: LMPR0104030007
